VCY (Homo sapiens): relations recorded in Comparative Toxicogenomics Database
Gene-to-gene relations here were derived automatically, often by joining two papers through a shared chemical. They need not mean that one gene acts on the other.

VCY is affected by CGP 52608 [PMID 28238834]; Resveratrol [PMID 23557933]; butanal [PMID 26079696]; copper(II) sulfate [PMID 19549813].
VCY is in a complex with RORA.